lanostenol
organism not stated, Comparative Toxicogenomics Database, MeSH C015316

Interactions in context:
- lanostenol promotes the reaction [UBIAD1 results in increased ubiquitination of and results in increased degradation of HMGCR protein] (PMID 30662405)
